LINC00469 (Homo sapiens): relations recorded in Comparative Toxicogenomics Database

LINC00469 is affected by Aflatoxin B2 alpha [PMID 30157460]; aflatoxin B1 [PMID 30157460]; benzo[a]pyrene [PMID 27901495]; benzo[e]pyrene [PMID 30157460]; cyclosporin A [PMID 27989131]; methapyrilene [PMID 30157460].